Complex: Ubiquitin E3 ligase (UBADC1, RNF123)
Species: Homo sapiens
Database: CORUM
Description: Ubiquitin E3 ligases covalently attach ubiquitin to a lysine residue on a target protein. Polyubiquitination marks proteins for degradation by the proteasome. The cyclin-dependent kinase inhibitor p27(Kip1) is degraded at the G0-G1 transition of the cell cycle by the ubiquitin-proteasome pathway. Overexpression of KPC promoted the degradation of p27(Kip1), whereas a dominant-negative mutant of KPC1 delayed p27(Kip1) degradation. The nuclear export of p27(Kip1) by CRM1 seems to be necessary for KPC-mediated proteolysis.
Synonyms: KPC complex; KPC1-KPC2 ubiquitin-protein ligase
Functions: protein binding; cytoplasm; ubiquitin-dependent protein catabolic process; protein ubiquitination; proteasome-mediated ubiquitin-dependent protein catabolic process
Purification: anti tag coimmunoprecipitation
Reference: PMID 15531880

Subunits (2):
- RNF123 (ring finger protein 123): E3 ubiquitin-protein ligase RNF123
- UBAC1 (UBA domain containing 1): Ubiquitin-associated domain-containing protein 1
